# Glycogen storage disease type II
KEGG disease H01940
Also called: Pompe disease
Category: Inherited metabolic disorder, Lysosomal disease

Glycogen storage disease type II (GSDII), also known as Pompe disease, is an autosomal recessive lysosomal storage disease caused by a deficiency of acid alpha-glucosidase (GAA). This deficiency results in glycogen accumulation in the lysosomes, leading to lysosomal swelling, cellular damage and organ dysfunction.

Genes:
GAA (alpha glucosidase)

Pathways:
Starch and sucrose metabolism (hsa00500)
Lysosome (hsa04142)

Networks:
Glycogen metabolism (nt06017)

Drugs:
Alglucosidase alfa
Avalglucosidase alfa
Cipaglucosidase alfa
Miglustat

Parent group:
Glycogen storage disease
Lysosomal storage disease
Muscle glycogen storage disease

Classification:
Human diseases in ICD-11 classification > 05 Endocrine, nutritional or metabolic diseases > Metabolic disorders > Inborn errors of metabolism > 5C51  Inborn errors of carbohydrate metabolism
Pathway-based classification of diseases > Carbohydrate metabolism > nt06017  Glycogen metabolism

Cross-references:
ICD-11: 5C51.3
ICD-10: E74.0
MeSH: D006009
OMIM: 232300

References:
Pascual SI. Phenotype variations in early onset Pompe disease: diagnosis and treatment results with Myozyme. Adv Exp Med Biol 652:39-46 (2009) doi:10.1007/978-90-481-2813-6_4
Kishnani PS et al. Pompe disease diagnosis and management guideline. Genet Med 8:267-88 (2006) doi:10.1097/01.gim.0000218152.87434.f3
Anneser JM et al. Mutations in the acid alpha-glucosidase gene (M. Pompe) in a patient with an unusual phenotype. Neurology 64:368-70 (2005) doi:10.1212/01.WNL.0000149528.95362.20
